SynGO synapse annotation of HTR1B
Organism: Cricetulus griseus
Type: Gene Ontology causal activity model
Rationale: 21/11/2017 Pim In Fig.4+6+8+9 the authors show that: 1. Fig.4: TFMPP (5-HT1B receptor agonist), reduced in a dose-related manner the amplitude of glutamatergic EPSCs evoked by stimulating selectively the optic nerve (hamster SCN) 2. Fig.6: TFMPP had no effect on the amplitude of inward currents generated by local application of glutamate (hamster SCN) 3. Fig.8+9: Effect of TFMPP on circadian rhythm (mediated by SCN) is not observed in 5-HT1B receptor knock-out mice (mouse brain). Experimental description: Fig.4+6: hamster SCN preparation Fig.8+9: live mice - Human can also be made if needed.

Annotated activities:
1. activity of HTR1B [knockout, patch-clamp recording, pharmacological assay: PMID 10234032]
   part of: presynaptic modulation of chemical synaptic transmission (occurs in serotonergic synapse (part of hypothalamus)) [PMID 10234032]

Gene products: HTR1B